Causal activity model. Organism: Homo sapiens.

1. protein serine/threonine kinase activator activity, enabled by SAV1 [PMID 35429439]
   input: STK3 [PMID 35429439]
   occurs in: cytoplasm [PMID 35429439]
   part of: hippo signaling [PMID 35429439]
   directly negatively regulates (-) step 2 (SLMAP protein-macromolecule adaptor activity) [PMID 35429439]
   directly positively regulates (+) step 4 (STK3 protein serine/threonine kinase activity) [PMID 35429439]

2. protein-macromolecule adaptor activity, enabled by SLMAP [PMID 29063833]
   input: STK3 [PMID 29063833]
   occurs in: cytoplasm [PMID 29063833]
   part of: negative regulation of hippo signaling [PMID 29063833]
   provides input for step 3 (FAR/SIP/STRIPAK complex protein serine/threonine phosphatase activity) [PMID 29063833]

3. protein serine/threonine phosphatase activity, enabled by FAR/SIP/STRIPAK complex (made of PPP2CA) [PMID 29063833]
   input: STK3 [PMID 29063833]
   occurs in: cytoplasm [PMID 29063833]
   part of: negative regulation of hippo signaling [PMID 29063833]
   directly negatively regulates (-) step 4 (STK3 protein serine/threonine kinase activity) [PMID 29063833]

4. protein serine/threonine kinase activity, enabled by STK3 [PMID 15688006]
   input: LATS1 [PMID 15688006]; LATS2 [PMID 35429439]
   occurs in: cytoplasm [PMID 35429439]
   part of: hippo signaling [PMID 15688006]

Gene products: LATS1, LATS2, PPP2CA, SAV1, SLMAP, STK3

Model: Negative regulation of Hippo signaling by SLMAP-STRIPAK complex (Human).
complex annotation?